Organism: Pseudomonas entomophila (strain DSM 28517 / CCUG 61470 / CECT 7985 / L48)

Member: D-alanine--D-alanine ligase, gene ddl (PSEEN4483), UniProt Q1I5C0, EC 6.3.2.4
  2 D-alanine + ATP = D-alanyl-D-alanine + ADP + phosphate + H(+) [RHEA:11224]
  Cofactors: Mg(2+), Mn(2+)
  Location: Cytoplasm
  Evidence for the pathway: by sequence model
Member: Phospho-N-acetylmuramoyl-pentapeptide-transferase, gene mraY (PSEEN4488), UniProt Q1I5B5, EC 2.7.8.13
  UDP-N-acetyl-alpha-D-muramoyl-L-alanyl-gamma-D-glutamyl-meso-2,6-diaminopimeloyl-D-alanyl-D-alanine + di-trans,octa-cis-undecaprenyl phosphate = di-trans,octa-cis-undecaprenyl diphospho-N-acetyl-alpha-D-muramoyl-L-alanyl-D-glutamyl-meso-2,6-diaminopimeloyl-D-alanyl-D-alanine + UMP [RHEA:28386]
  Cofactors: Mg(2+)
  Location: Cell inner membrane; Multi-pass membrane protein
  Evidence for the pathway: by sequence model
Member: Biosynthetic peptidoglycan transglycosylase, gene mtgA (PSEEN0304), UniProt Q1IGD6, EC 2.4.99.28
  [GlcNAc-(1->4)-Mur2Ac(oyl-L-Ala-gamma-D-Glu-L-Lys-D-Ala-D-Ala)](n)-di-trans,octa-cis-undecaprenyl diphosphate + beta-D-GlcNAc-(1->4)-Mur2Ac(oyl-L-Ala-gamma-D-Glu-L-Lys-D-Ala-D-Ala)-di-trans,octa-cis-undecaprenyl diphosphate = [GlcNAc-(1->4)-Mur2Ac(oyl-L-Ala-gamma-D-Glu-L-Lys-D-Ala-D-Ala)](n+1)-di-trans,octa-cis-undecaprenyl diphosphate + di-trans,octa-cis-undecaprenyl diphosphate + H(+) [RHEA:23708]
  Location: Cell inner membrane; Single-pass membrane protein
  Evidence for the pathway: by sequence model
Member: UDP-N-acetylglucosamine 1-carboxyvinyltransferase, gene murA (PSEEN1105), UniProt Q1IEA0, EC 2.5.1.7
  phosphoenolpyruvate + UDP-N-acetyl-alpha-D-glucosamine = UDP-N-acetyl-3-O-(1-carboxyvinyl)-alpha-D-glucosamine + phosphate [RHEA:18681]
  Location: Cytoplasm
  Evidence for the pathway: by sequence model
Member: UDP-N-acetylmuramate--L-alanine ligase, gene murC (PSEEN4484), UniProt Q1I5B9, EC 6.3.2.8
  UDP-N-acetyl-alpha-D-muramate + L-alanine + ATP = UDP-N-acetyl-alpha-D-muramoyl-L-alanine + ADP + phosphate + H(+) [RHEA:23372]
  Location: Cytoplasm
  Function: Cell wall formation.
  Evidence for the pathway: by sequence model
Member: UDP-N-acetylglucosamine--N-acetylmuramyl-(pentapeptide) pyrophosphoryl-undecaprenol N-acetylglucosamine transferase, gene murG (PSEEN4485), UniProt Q1I5B8, EC 2.4.1.227
  di-trans,octa-cis-undecaprenyl diphospho-N-acetyl-alpha-D-muramoyl-L-alanyl-D-glutamyl-meso-2,6-diaminopimeloyl-D-alanyl-D-alanine + UDP-N-acetyl-alpha-D-glucosamine = di-trans,octa-cis-undecaprenyl diphospho-[N-acetyl-alpha-D-glucosaminyl-(1->4)]-N-acetyl-alpha-D-muramoyl-L-alanyl-D-glutamyl-meso-2,6-diaminopimeloyl-D-alanyl-D-alanine + UDP + H(+) [RHEA:31227]
  Location: Cell inner membrane; Peripheral membrane protein; Cytoplasmic side
  Function: Cell wall formation. Catalyzes the transfer of a GlcNAc subunit on undecaprenyl-pyrophosphoryl-MurNAc-pentapeptide (lipid intermediate I) to form undecaprenyl-pyrophosphoryl-MurNAc-(pentapeptide)GlcNAc (lipid intermediate II).
  Evidence for the pathway: by sequence model
Member: Glutamate racemase, gene murI (PSEEN0879), UniProt Q1IEW8, EC 5.1.1.3
  L-glutamate = D-glutamate [RHEA:12813]
  Function: Provides the (R)-glutamate required for cell wall biosynthesis.
  Evidence for the pathway: by sequence model

Pathway: peptidoglycan biosynthesis (cell wall biogenesis) in Pseudomonas entomophila (strain DSM 28517 / CCUG 61470 / CECT 7985 / L48).
